Activation, Hepatic nuclear receptor(s) leads to Increased, Hepatic thyroid hormone uptake/transport
Key event relationship 1204, AOP-Wiki
Upstream event: Activation, Hepatic nuclear receptor(s)
Downstream event: Increased, Hepatic thyroid hormone uptake/transport

Taxa (evidence): African clawed frog

Part of:
- Hepatic nuclear receptor activation leading to altered amphibian metamorphosis (AOP 194)